MNXR175831: RXN-10786.c

Reaction: GDP (MNXM1103285) + H(+) (MNXM1) + Glucose-1-P (MNXM525944) = GDP-alpha-D-glucose (MNXM731345) + phosphate (MNXM9)
Mass and charge balanced.
Compounds:
- GDP (MNXM1103285; chebi:58189), C10H12N5O11P2, charge -3, SMILES NC1=NC2=C(N=CN2[C@@H]2O[C@H](COP(=O)([O-])OP(=O)([O-])[O-])[C@@H](O)[C@H]2O)C(=O)N1
- H(+) (MNXM1; mnx:PROTON), H, charge 1, SMILES [H+]
- Glucose-1-P (MNXM525944; seedM:cpd27166), C6H11O9P, charge -2, SMILES O=P([O-])([O-])OC1O[C@H](CO)C(O)[C@H](O)C1O
- GDP-alpha-D-glucose (MNXM731345; chebi:62230), C16H23N5O16P2, charge -2, SMILES NC1=NC2=C(N=CN2[C@@H]2O[C@H](COP(=O)([O-])OP(=O)([O-])O[C@H]3O[C@H](CO)[C@@H](O)[C@H](O)[C@H]3O)[C@@H](O)[C@H]2O)C(=O)N1
- phosphate (MNXM9; chebi:43474), HO4P, charge -2, SMILES [H]OP(=O)([O-])[O-]

The same reaction in each source database:
- ModelSEED rxn21122 (RXN-10786.c): Phosphate + GDP-glucose = GDP + Glucose-1-P
